# CRYBA4
Organism: Homo sapiens
Identifier: P53673
Protein name: Beta-crystallin A4

Regulation collected from pathway and interaction resources:
- Binding partners, no direction known: CEP76 [HINT, IntAct; PMID 25910212, 25416956, 31515488]; CRYBB1 [HINT, HPRD, IntAct, SPIKE; PMID 17662718, 31254514]; CRYBB2 [HPRD, SPIKE; PMID 17662718]

Intercellular roles and location: intracellular